# Pyrin domain containing
Organism: Homo sapiens
Source: HGNC, mainclass

Members (23):
AIM2, IFI16, MEFV, MNDA, NLRP1, NLRP10, NLRP11, NLRP12, NLRP13, NLRP14, NLRP2, NLRP2B, NLRP3, NLRP4, NLRP5, NLRP6, NLRP7, NLRP8, NLRP9, PYCARD, PYDC1, PYDC2, PYHIN1